GLI1 (GLI family zinc finger 1)
Signalling relations curated in SPIKE. Organism: Homo sapiens.

Upstream: TWIST1 regulates (effect not stated) GLI1 by transcription regulation [Villavicencio 2002, PMID 11948912]
Upstream: DYRK1A activates (+) GLI1 by phosphorylation [Mao 2002, PMID 12138125]
Upstream: HDAC1 activates (+) GLI1 by deacetylation [Canettieri 2010, PMID 20081843]
Upstream: MIR324 inhibits (-) GLI1 [Ferretti 2008, PMID 18756266]
Upstream: ITCH inhibits (-) GLI1 by ubiquitination [Di Marcotullio 2007, PMID 17312394]
Upstream: NUMB-ITCH inhibits (-) GLI1 by ubiquitination [Di Marcotullio 2006, PMID 17115028]
Upstream: GLI2 activates (+) GLI1 by transcription regulation [Po 2010, PMID 20581804] [Ruiz i Altaba 2007, PMID 17845852]
Upstream: STK36 activates (+) GLI1 by phosphorylation [Murone 2000, PMID 10806483]
Upstream: SUFU inhibits (-) GLI1 by physical interaction [Cheng 2008, PMID 19055941]
Upstream: IGF2BP1 activates (+) GLI1 by mrna stability [Noubissi 2009, PMID 19887615]
Upstream: PIAS1 activates (+) GLI1 by sumoylation [Cox 2010, PMID 20711444]
Downstream: GLI1 activates (+) CDK2 by transcription regulation [Rizvi 2010, PMID 20647328]
Downstream: GLI1 activates (+) NANOG by transcription regulation [Po 2010, PMID 20581804]
Downstream: GLI1 activates (+) CCND2 by transcription regulation [Shahi 2010, PMID 21059263]
Downstream: GLI1 inhibits (-) JUP by transcription regulation [Shahi 2010, PMID 21059263]
Downstream: GLI1 activates (+) NKX2-2 by transcription regulation [Shahi 2010, PMID 21059263]
Downstream: GLI1 activates (+) PTCH1 by transcription regulation [Shahi 2010, PMID 21059263]
Interacts with: ZIC2 [PMID 11238441]; ZIC1 [PMID 11238441]; STK36 (Y2H) [PMID 10806483, 17145710]; SUFU (IP) [PMID 12426310, 16189514]